arachidonic acid 5-hydroperoxide
Homo sapiens, Comparative Toxicogenomics Database, MeSH C025348

Effects on cell and tissue processes:
- arachidonic acid 5-hydroperoxide promotes the reaction [Tamoxifen results in increased apoptotic process], in K562 Cells (PMID 9742967)
- arachidonic acid 5-hydroperoxide inhibits the reaction [5,8,11,14-Eicosatetraynoic Acid results in decreased natural killer cell mediated cytotoxicity], in Lymphocytes (PMID 3081633)
- arachidonic acid 5-hydroperoxide inhibits the reaction [Masoprocol results in decreased natural killer cell mediated cytotoxicity], in Lymphocytes (PMID 3081633)
- arachidonic acid 5-hydroperoxide inhibits the reaction [Quercetin results in decreased natural killer cell mediated cytotoxicity], in Lymphocytes (PMID 3081633)
- arachidonic acid 5-hydroperoxide results in increased natural killer cell mediated cytotoxicity, in Lymphocytes (PMID 3081633)
